3-[(E)-2-isocyanoethenyl]-1H-indole biosynthesis

Organisms with evidence: Fischerella ambigua UTEX 1903, Fischerella muscicola UTEX 1829, bacterium
Source: MetaCyc
The source copy stores no step order; order and directions below are inferred from shared metabolites.

Identifier: PWY-7956
Pathway class: Antibiotic Biosynthesis
Expected taxonomic range: Bacteria

Reaction steps:
1. L-tryptophan + D-ribulose 5-phosphate => (2S)-3-(1H-indol-3-yl)-2-isocyanopropanoate + hydroxyacetone + phosphate + formaldehyde + H2O + H+ (EC 4.1.99.25; RXN-19264)
   enzyme: L-tryptophan isonitrile synthase [Fischerella ambigua UTEX 1903], encoded by ambI2 (V5TES5), ambI1 (V5TF65)
   enzyme: L-tryptophan isonitrile synthase [Fischerella muscicola UTEX 1829], encoded by fimH1 (A0A1L1VVZ0)
   enzyme: L-tryptophan isonitrile synthase [bacterium], encoded by isnA (Q108L3)
2. (2S)-3-(1H-indol-3-yl)-2-isocyanopropanoate + 2-oxoglutarate + oxygen + H+ => 3-[(E)-2-isocyanoethenyl]-1H-indole + succinate + 2 CO2 + H2O (EC 1.14.20.12; RXN-19265)
   enzyme: L-tryptophan isonitrile desaturase/decarboxylase (3-[(E)-2-isocyanoethenyl]-1H-indole-forming) [bacterium], encoded by isnB (Q108L2); cofactors: Fe2+

Genes (5): ambI2, fimH1, isnA, ambI1, isnB
